ADP-aldose
KEGG compound C01547

[Reactions]
  ADP + alpha-D-Aldose 1-phosphate <=> Orthophosphate + ADP-aldose (R03142, EC 2.7.7.36)

[Cross-references]
  PubChem: 4706
  ChEBI: 17193
